Sodium leak channel non-selective protein (gene NALCN, UniProt Q8IZF0, HMDBP07833, locus 13q32.3); also called CanIon, Voltage gated channel-like protein 1

Organism: Homo sapiens
Location: Membrane; Multi-pass membrane protein (Potential)
General function: Involved in ion channel activity
Specific function: Voltage-independent, cation-nonselective channel which is permeable to sodium, potassium and calcium ions. Responsible for the background sodium ion leak current in neurons and controls neuronal excitability. Activated either by neuropeptides substance P or neurotensin. Required for normal respiratory rhythm and neonatal survival
Domains: Ion_trans (PF00520)

Associated metabolites
Calcium; Sodium; Neurotensin

Gene Ontology
Component: cell part; membrane
Function: ion channel activity; ion transmembrane transporter activity; substrate-specific transmembrane transporter activity; transmembrane transporter activity; transporter activity
Process: transport; establishment of localization; ion transport; transmembrane transport

References
PMID 14702039, PMID 15489334, PMID 15592455, PMID 15057823, PMID 12364586, PMID 17448995